Reactions with no subsystem in an organism that the file does not name (part 3 of 3)
Subsystem of Published model iMH551, a genome-scale metabolic model of an organism that the file does not name. It holds 676 reactions.

450. geranyl transtransferase (R0440)
   Dimethylallyl_diphosphate + Isopentenyl_diphosphate → Geranyl_diphosphate + Pyrophosphate  (no Compartment)

451. geranyl transtransferase (R0441)
   Geranyl_diphosphate + Isopentenyl_diphosphate → Pyrophosphate + trans,trans-Farnesyl_diphosphate  (no Compartment)

452. farnesyltranstransferase (R0461)
   Isopentenyl_diphosphate + trans,trans-Farnesyl_diphosphate → Geranylgeranyl_diphosphate + Pyrophosphate  (no Compartment)

453. R0442
   Geranylgeranyl_diphosphate + Isopentenyl_diphosphate → Pyrophosphate + all-trans-Pentaprenyl_diphosphate  (no Compartment)

454. isopentenyldiphosphate isomerase (R0446)
   Isopentenyl_diphosphate ⇌ Dimethylallyl_diphosphate  (no Compartment)

455. alpha-keto-beta-hydroxylacilreductoisomerase (R0010)
   (S)-2-Aceto-2-hydroxybutanoate ⇌ (S)-2-Hydroxy-3-methyl-3-oxopentanoate  (no Compartment)

456. alpha-keto-beta-hydroxylacilreductoisomerase (R0005)
   NADP + (R)-2,3-Dihydroxy-3-methylpentanoate ⇌ H + NADPH + (S)-2-Hydroxy-3-methyl-3-oxopentanoate  (no Compartment)

457. alpha-keto-beta-hydroxylacilreductoisomerase (R0011)
   (S)-2-Acetolactate ⇌ (R)-3-Hydroxy-3-methyl-2-oxobutanoate  (no Compartment)

458. alpha-keto-beta-hydroxylacilreductoisomerase (R0003)
   NADP + (R)-2,3-Dihydroxy-3-methylbutanoate ⇌ H + NADPH + (R)-3-Hydroxy-3-methyl-2-oxobutanoate  (no Compartment)

459. hypothetical protein,similar to alpha-acetolactatedecarboxylase (R0241)
   (S)-2-Acetolactate → CO2 + (R)-Acetoin  (no Compartment)

460. NAD-dependent formate dehydrogenase (R0360)
   Formate + NAD → CO2 + H + NADH  (no Compartment)

461. histidineammonia-lyase (R0383)
   NH3 + Urocanate ⇌ L-Histidine  (no Compartment)

462. pantoatebeta-alanineligase (R0596)
   ATP + (R)-Pantoate + beta-Alanine → AMP + Pantothenate + Pyrophosphate  (no Compartment)

463. pantothenate kinase (R0616)
   ATP + Pantothenate → ADP + D-4'-Phosphopantothenate  (no Compartment)

464. Xaa-His dipeptidase homolog (R0136)
   H2O + N-Succinyl-LL-2,6-diaminoheptanedioate → LL-2,6-Diaminoheptanedioate + Succinate  (no Compartment)

465. diaminopimelate epimerase (R0107)
   LL-2,6-Diaminoheptanedioate ⇌ meso-2,6-Diaminoheptanedioate  (no Compartment)

466. diaminopimelatedecarboxylase (R0121)
   meso-2,6-Diaminoheptanedioate → CO2 + L-Lysine  (no Compartment)

467. UDP-GlcNAc2-epimerase (R0352)
   UDP-N-acetyl-D-glucosamine ⇌ UDP-N-acetyl-D-mannosamine  (no Compartment)

468. R0392
   N-Acetyl-D-glucosamine-c55p + UDP-N-acetyl-D-mannosamine → N-Acetyl-D-mannosamine-N-acetyl-D-glucosamine-c55p + UDP  (no Compartment)

469. R0399
   UDP-N-acetyl-D-glucosamine → N-Acetyl-D-glucosamine-c55p + UMP  (no Compartment)

470. cysteinesynthase (R0200)
   O-Acetyl-L-serine + Thiosulfate → Acetate + S-Sulfo-L-cysteine  (no Compartment)

471. putative L-serinedehydratase (R0117)
   L-Serine → 2-Aminoacrylate + H2O  (no Compartment)

472. argininedeiminase (R0088)
   H2O + L-Arginine → L-Citrulline + NH3  (no Compartment)

473. arginase (R0089)
   H2O + L-Arginine → L-Ornithine + Urea  (no Compartment)

474. putative ornithinecyclodeaminase (R0111)
   L-Ornithine ⇌ L-Proline + NH3  (no Compartment)

475. Proline dehydrogenase superfamily (R0112)
   FAD + H2O + L-Proline → FADH2 + (S)-1-Pyrroline-5-carboxylate  (no Compartment)

476. 1-pyrroline-5-carboxylatedehydrogenase (R0008)
   2 H2O + NAD + (S)-1-Pyrroline-5-carboxylate → H + L-Glutamate + NADH  (no Compartment)

477. putative pyrroline-5-carboxylatereductase (R0009)
   H + NADPH + (S)-1-Pyrroline-5-carboxylate → L-Proline + NADP  (no Compartment)

478. urease (R0159)
   H2O + Urea → CO2 + 2 NH3  (no Compartment)

479. succinate-semialdehyde dehydrogenase (R0155)
   H2O + NAD + Succinate_semialdehyde → H + NADH + Succinate  (no Compartment)

480. succinate-semialdehyde dehydrogenase (R0156)
   H2O + NADP + Succinate_semialdehyde → H + NADPH + Succinate  (no Compartment)

481. acetyl-CoA synthetase (R0337)
   CoA + Propinol_adenylate ⇌ AMP + Propanoyl-CoA  (no Compartment)

482. putative 3-hydroxyacyl-CoAdehydrogenase (R0001)
   NADP + (2S,3S)-3-Hydroxy-2-methylbutanoyl-CoA → 2-Methylacetoacetyl-CoA + H + NADPH  (no Compartment)

483. dihydroxy-aciddehydratase (R0004)
   (R)-2,3-Dihydroxy-3-methylbutanoate → 3-Methyl-2-oxobutanoate + H2O  (no Compartment)

484. dihydroxy-aciddehydratase (R0006)
   (R)-2,3-Dihydroxy-3-methylpentanoate → H2O + (R)-2-Oxo-3-methylpentanoate  (no Compartment)

485. putative 3-hydroxyacyl-CoAdehydrogenase (R0012)
   NAD + (S)-3-Hydroxyisobutyrate → H + NADH + (S)-Methylmalonate_semialdehyde  (no Compartment)

486. aldehydedehydrogenase (R0171)
   H2O + NAD + (S)-Methylmalonate_semialdehyde → H + Methylmalonate + NADH  (no Compartment)

487. putative 3-hydroxyacyl-CoAdehydrogenase (R0013)
   NADP + (S)-3-Hydroxyisobutyrate → H + NADPH + (S)-Methylmalonate_semialdehyde  (no Compartment)

488. catalase (R0016)
   2 3-Hydroxyanthranilate + 2 Oxygen → Cinnavalininate + 2 H2O2  (no Compartment)

489. 2-oxoglutaratedehydrogenaseE1 (R0028)
   2-Oxoadipate + CoA + NAD → CO2 + Glutaryl-CoA + H + NADH  (no Compartment)

490. putative glutaryl-CoAdehydrogenase (R0218)
   FAD + Glutaryl-CoA → FADH2 + Glutaconyl-1-CoA  (no Compartment)

491. putative glutaryl-CoAdehydrogenase (R0443)
   FAD + Glutaryl-CoA → CO2 + Crotonoyl-CoA + FADH2  (no Compartment)

492. amine oxidase, flavin-containing superfamily (R0030)
   3-(2-Aminoethyl)-1H-indol-5-ol + H2O + Oxygen → 5-Hydroxyindoleacetaldehyde + H2O2 + NH3  (no Compartment)

493. aldehydedehydrogenase (R0177)
   5-Hydroxyindoleacetaldehyde + H2O + NAD → 5-Hydroxyindoleacetate + H + NADH  (no Compartment)

494. serinehydroxymethyltransferase (R0035)
   3-Hydroxy-N6,N6,N6-trimethyl-L-lysine → 4-Trimethylammoniobutanal + Glycine  (no Compartment)

495. aldehydedehydrogenase (R0176)
   4-Trimethylammoniobutanal + H2O + NAD → 4-Trimethylammoniobutanoate + H + NADH  (no Compartment)

496. 2-oxoisovalerate dehydrogenase (R0038)
   3-Methyl-2-oxopentanoate + CoA + NAD → 2-Methylbutanoyl-CoA + CO2 + NADH  (no Compartment)

497. 5'-methylthioadenosine nucleosidase / S-adenosylhomocysteine nucleosidase (R0050)
   5'-Methylthioadenosine + H2O → 5-Methylthio-D-ribose + Adenine  (no Compartment)

498. homoserinekinase (R0061)
   ATP + L-Homoserine → ADP + O-Phospho-L-homoserine  (no Compartment)

499. threoninesynthase (R0137)
   H2O + O-Phospho-L-homoserine → L-Threonine + Orthophosphate  (no Compartment)

500. sorbitol dehydrogenase (R0118)
   L-Threonine + NAD → H + L-2-Amino-3-oxobutanoate + NADH  (no Compartment)

501. thereoninedehydratase (R0120)
   L-Threonine → 2-Oxobutanoate + NH3  (no Compartment)

502. hypothetical protein,simialrtoshikimatekinase(SK) (R0064)
   ATP + Shikimate → ADP + Shikimate_3-phosphate  (no Compartment)

503. dipeptidase (R0081)
   H2O + Homocarnosine → 4-Aminobutanoate + L-Histidine  (no Compartment)

504. prephenatedehydratase (R0090)
   L-Arogenate → CO2 + H2O + L-Phenylalanine  (no Compartment)

505. putative cystathioninebeta-lyase (R0096)
   H2O + L-Cystine → NH3 + Pyruvate + Thiocysteine  (no Compartment)

506. hypothetical DNA polymerase / putative histidinol phosphatase (R0104)
   H2O + L-Histidinol_phosphate → L-Histidinol + Orthophosphate  (no Compartment)

507. putative histidinoldehydrogenase (R0103)
   H2O + L-Histidinol + 2 NAD → 2 H + L-Histidine + 2 NADH  (no Compartment)

508. capsularpolysaccharidesynthesisenzymeCap8O (R0122)
   H + Methylglyoxal + NADH → Hydroxyacetone + NAD  (no Compartment)

509. capsularpolysaccharidesynthesisenzymeCap8O (R0123)
   H + Methylglyoxal + NADPH → Hydroxyacetone + NADP  (no Compartment)

510. histidinebiosynthesisbifunctionalproteinHisIE (R0143)
   H2O + Phosphoribosyl-ATP → Phosphoribosyl-AMP + Pyrophosphate  (no Compartment)

511. histidinebiosynthesisbifunctionalproteinHisIE (R0142)
   H2O + Phosphoribosyl-AMP → 5-(5-Phospho-D-ribosylaminoformimino)-1-(5-phosphoribosyl)-imidazole-4-carboxamide  (no Compartment)

512. putative phosphoribosylformimino-5-aminoimidazolecarboxamideribotideisomerase (R0047)
   5-(5-Phospho-D-ribosylaminoformimino)-1-(5-phosphoribosyl)-imidazole-4-carboxamide → N-(5'-Phospho-D-1'-ribulosylformimino)-5-amino-1-(5''-phospho-D-ribosyl)-4-imidazolecarboxamide  (no Compartment)

513. amidotransferasehisH (R0124)
   N-(5'-Phospho-D-1'-ribulosylformimino)-5-amino-1-(5''-phospho-D-ribosyl)-4-imidazolecarboxamide → 1-(5'-Phosphoribosyl)-5-amino-4-imidazolecarboxamide + D-erythro-1-(Imidazol-4-yl)glycerol_3-phosphate  (no Compartment)

514. imidazoleglycerol-phosphatedehydratase (R0074)
   D-erythro-1-(Imidazol-4-yl)glycerol_3-phosphate → 3-(Imidazol-4-yl)-2-oxopropyl_phosphate + H2O  (no Compartment)

515. amine oxidase, flavin-containing superfamily (R0147)
   H2O + Oxygen + Putrescine → 4-Aminobutanal + H2O2 + NH3  (no Compartment)

516. aldehydedehydrogenase, aldehydedehydrogenase, simialr to aldehyde dehydrogenase (R0175)
   4-Aminobutanal + H2O + NAD → 4-Aminobutanoate + H + NADH  (no Compartment)

517. urocanatehydratase (R0160)
   H2O + Urocanate → 4-Imidazolone-5-propanoate  (no Compartment)

518. imidazolonepropionase (R0044)
   4-Imidazolone-5-propanoate + H2O → N-Formimino-L-glutamate  (no Compartment)

519. hypothetical protein,similartoformiminoglutamase (R0133)
   H2O + N-Formimino-L-glutamate → Formamide + L-Glutamate  (no Compartment)

520. RNAmethyltransferase homolog (R0161)
   Xanthurenic_acid → 8-Methoxykynurenate  (no Compartment)

521. hypothetical protein,similar to soluble hydrogenase 42kD subunit or HisC homolog (R0164)
   H2O + epsilon-Caprolactam → 6-Aminohexanoate  (no Compartment)

522. aldehydedehydrogenase (R0172)
   2-Propyn-1-al + H2O + NAD → H + NADH + Propynoate  (no Compartment)

523. aldehydedehydrogenase (R0174)
   3-Butyn-1-al + H2O + NAD → 3-Butynoate + H + NADH  (no Compartment)

524. aldehydedehydrogenase (R0179)
   H2O + NAD + beta-Aminopropion_aldehyde → H + NADH + beta-Alanine  (no Compartment)

525. aldehydedehydrogenase (R0180)
   Chloroacetaldehyde + H2O + NAD → Chloroacetic_acid + H + NADH  (no Compartment)

526. aldehydedehydrogenase (R0182)
   H2O + Imidazole-4-acetaldehyde + NAD ⇌ H + Imidazole-4-acetate + NADH  (no Compartment)

527. aldehydedehydrogenase (R0183)
   H2O + Indole-3-acetaldehyde + NAD → H + Indole-3-acetate + NADH  (no Compartment)

528. aldehydedehydrogenase, aldehydedehydrogenase, simialr to aldehyde dehydrogenase (R0184)
   H2O + N4-Acetylaminobutanal + NAD → 4-Acetamidobutanoate + H + NADH  (no Compartment)

529. L-lactatedehydrogenase (R0186)
   2-Hydroxybutyrate + NAD → 2-Oxobutanoate + H + NADH  (no Compartment)

530. alcohol dehydrogenase / acetaldehyde dehydrogenase (R0188)
   3,4-Dihydroxyphenylethyleneglycol + NAD ⇌ 3,4-Dihydroxymandelaldehyde + H + NADH  (no Compartment)

531. alcohol dehydrogenase / acetaldehyde dehydrogenase (R0189)
   3alpha,7alpha,26-Trihydroxy-5beta-cholestane + NAD → 3alpha,7alpha-Dihydroxy-5beta-cholestan-26-al + H + NADH  (no Compartment)

532. aldehydedehydrogenase (R0173)
   3alpha,7alpha-Dihydroxy-5beta-cholestan-26-al + H2O + NAD → 3alpha,7alpha-Dihydroxy-5beta-cholestanate + H + NADH  (no Compartment)

533. alcohol dehydrogenase / acetaldehyde dehydrogenase (R0191)
   Glycerol + NAD ⇌ D-Glyceraldehyde + H + NADH  (no Compartment)

534. aldehydedehydrogenase (R0181)
   D-Glyceraldehyde + H2O + NAD ⇌ D-Glycerate + H + NADH  (no Compartment)

535. glyceratekinase (R0426)
   ATP + D-Glycerate → 3-Phospho-D-glycerate + ADP  (no Compartment)

536. carbamatekinase (R0206)
   ATP + Carbamate → ADP + Carbamoyl_phosphate  (no Compartment)

537. putative 3-hydroxyacyl-CoAdehydrogenase (R0209)
   NAD + (Hydroxymethylphenyl)succinyl-CoA → Benzoylsuccinyl-CoA + H + NADH  (no Compartment)

538. branched-chainalpha-ketoaciddehydrogenaseE2 (R0217)
   Benzoylsuccinyl-CoA + CoA → S-Benzoate coenzyme A + Succinyl-CoA  (no Compartment)

539. putative 3-hydroxyacyl-CoAdehydrogenase (R0210)
   NADP + (Hydroxymethylphenyl)succinyl-CoA → Benzoylsuccinyl-CoA + H + NADPH  (no Compartment)

540. capsularpolysaccharidesynthesisenzymeCap8O (R0211)
   2-Hydroxycyclohexane-1-carboxyl-CoA + NAD → 2-Ketocyclohexane-1-carboxyl-CoA + H + NADH  (no Compartment)

541. capsularpolysaccharidesynthesisenzymeCap8O (R0212)
   2-Hydroxycyclohexane-1-carboxyl-CoA + NADP → 2-Ketocyclohexane-1-carboxyl-CoA + H + NADPH  (no Compartment)

542. branched-chainalpha-ketoaciddehydrogenaseE2 (R0213)
   3-Oxopimeloyl-CoA + CoA → Acetyl-CoA + Glutaryl-CoA  (no Compartment)

543. capsularpolysaccharidesynthesisenzymeCap8O (R0214)
   6-Hydroxycyclohex-1-enecarbonyl-CoA + NAD → 6-Ketoxycyclohex-1-ene-1-carboxyl-CoA + H + NADH  (no Compartment)

544. capsularpolysaccharidesynthesisenzymeCap8O (R0215)
   6-Hydroxycyclohex-1-enecarbonyl-CoA + NADP → 6-Ketoxycyclohex-1-ene-1-carboxyl-CoA + H + NADPH  (no Compartment)

545. putative acylphosphatase (R0216)
   Benzoyl_phosphate + H2O → Benzoate + Orthophosphate  (no Compartment)

546. R0226
   ATP + H2O → ADP + Orthophosphate  (no Compartment)

547. branched-chainalpha-ketoaciddehydrogenaseE2 (R0230)
   2,6-Dimethyl-5-methylene-3-oxo-heptanoyl-CoA + CoA → 3-Isopropylbut-3-enoyl-CoA + Propanoyl-CoA  (no Compartment)

548. putative 3-hydroxyacyl-CoA dehydrogenase / enoyl-CoA hydratase (R0231)
   H2O + cis-2-Methyl-5-isopropylhexa-2,5-dienoyl-CoA → 3-Hydroxy-2,6-dimethyl-5-methylene-heptanoyl-CoA  (no Compartment)

549. carboxylesterase (R0232)
   Cocaine + H2O → Benzoate + Ecgonine_methyl_ester  (no Compartment)

550. aldehydedehydrogenase (R0233)
   H2O + NAD + Perillyl_aldehyde → H + NADH + Perillic_acid  (no Compartment)

551. putative 3-hydroxyacyl-CoA dehydrogenase / enoyl-CoA hydratase (R0235)
   H2O + trans-2-Methyl-5-isopropylhexa-2,5-dienoyl-CoA → 3-Hydroxy-2,6-dimethyl-5-methylene-heptanoyl-CoA  (no Compartment)

552. branched-chain alpha-ketoacid dehydrogenase E2 (R0239)
   (R)-3-Hydroxybutanoyl-CoA ⇌ Poly-beta-hydroxybutyrate  (no Compartment)

553. malatedehydrogenase homolog (R0244)
   NAD + (S)-Malate → CO2 + H + NADH + Pyruvate  (no Compartment)

554. HPr kinase/phosphatase (R0247)
   1D-myo-Inositol_1,3,4,5,6-pentakisphosphate + ATP → ADP + myo-Inositol_hexakisphosphate  (no Compartment)

555. 1-phosphatidylinositolphosphodiesteraseprecursor (R0249)
   1-Phosphatidyl-D-myo-inositol + H2O → 1L-myo-Inositol_1-phosphate + 1,2-Dihexadecanoyl-sn-glycerol  (no Compartment)

556. putative myo-Inositol 1-phosphate phosphohydrolase (R0248)
   1L-myo-Inositol_1-phosphate + H2O → Orthophosphate + myo-Inositol  (no Compartment)

557. putative phosphoglycolate phosphatase (R0256)
   2-Phosphoglycolate + H2O → Glycolate + Orthophosphate  (no Compartment)

558. fructose1-phosphatekinase (R0274)
   ATP + D-Fructose_1-phosphate → ADP + D-Fructose_1,6-bisphosphate  (no Compartment)

559. gluconokinase (R0276)
   ATP + D-Gluconic_acid → 6-Phospho-D-gluconate + ADP  (no Compartment)

560. phosphogluconate dehydrogenase (R0259)
   6-Phospho-D-gluconate + NADP → CO2 + D-Ribulose_5-phosphate + H + NADPH  (no Compartment)

561. succinyl-CoAsynthetase (R0281)
   ATP + CoA + Itaconate ⇌ ADP + Itaconyl-CoA + Orthophosphate  (no Compartment)

562. L-ribulokinase (R0282)
   ATP + L-Ribulose ⇌ ADP + L-Ribulose_5-phosphate  (no Compartment)

563. acetatekinase (R0284)
   ATP + Propanoate ⇌ ADP + Propanoyl_phosphate  (no Compartment)

564. acetyl-CoA synthetase (R0285)
   ATP + Propanoate ⇌ Propinol_adenylate + Pyrophosphate  (no Compartment)

565. alcohol dehydrogenase / acetaldehyde dehydrogenase (R0288)
   Butanal + CoA + NAD → Butanoyl-CoA + H + NADH  (no Compartment)

566. phosphoglucosamine-mutase (R0299)
   D-Glucose_1-phosphate ⇌ D-Glucose_6-phosphate  (no Compartment)

567. glucokinase (R0277)
   ATP + D-Glucose ⇌ ADP + D-Glucose_6-phosphate  (no Compartment)

568. glucose-6-phosphate 1-dehydrogenase (R0300)
   D-Glucose_6-phosphate + NADP → D-Glucono-1,5-lactone_6-phosphate + H + NADPH  (no Compartment)

569. 6-Phospho-D-glucono-1,5-lactone lactonohydrolase (R0296)
   D-Glucono-1,5-lactone_6-phosphate + H2O → 6-Phospho-D-gluconate  (no Compartment)

570. 6-phospho-beta-glucosidase (R0340)
   H2O + Salicin_6-phosphate ⇌ 2-(Hydroxymethyl)phenol + D-Glucose_6-phosphate  (no Compartment)

571. sucrose-6-phosphatehydrolase (R0347)
   H2O + Sucrose_6-phosphate ⇌ D-Fructose + D-Glucose_6-phosphate  (no Compartment)

572. sorbitoldehydrogenase (R0316)
   D-Sorbitol + NAD ⇌ D-Fructose + H + NADH  (no Compartment)

573. aldehydedehydrogenase (R0302)
   D-Glucuronolactone + 2 H2O + NAD ⇌ D-Glucarate + H + NADH  (no Compartment)

574. acetoinreductase (R0303)
   Diacetyl + H + NADH → NAD + (R)-Acetoin  (no Compartment)

575. phosphomannomutase (R0307)
   D-Mannose_6-phosphate ⇌ D-Mannose_1-phosphate  (no Compartment)

576. R0308
   D-Ribitol + NAD ⇌ D-Ribulose + H + NADH  (no Compartment)

577. capsularpolysaccharidesynthesisenzymeCap8O (R0319)
   H2O + 2 NAD + dTDPglucose → 2 H + 2 NADH + dTDP-D-glucuronate  (no Compartment)

578. capsularpolysaccharidesynthesisenzymeCap8O (R0320)
   H2O + 2 NADP + dTDPglucose → 2 H + 2 NADPH + dTDP-D-glucuronate  (no Compartment)

579. putative UDP-glucose4-epimerase(gale-1) (R0321)
   dTDPglucose ⇌ dTDPgalactose  (no Compartment)

580. trehalose-6-phosphatehydrolase (R0322)
   H2O + alpha,alpha'-Trehalose_6-phosphate → D-Glucose + D-Glucose_6-phosphate  (no Compartment)

581. 6-phospho-beta-galactosidase (R0326)
   H2O + Lactose_6-phosphate ⇌ D-Galactose_6-phosphate + D-Glucose  (no Compartment)

582. galactose-6-phosphateisomerase (R0295)
   D-Galactose_6-phosphate ⇌ D-Tagatose_6-phosphate  (no Compartment)

583. alpha-glucosidase (R0328)
   H2O + Maltose → 2 D-Glucose  (no Compartment)

584. putative myo-Inositol 4-phosphate phosphohydrolase (R0330)
   H2O + myo-Inositol_4-phosphate → Orthophosphate + myo-Inositol  (no Compartment)

585. putative N-acylglucosamine-6-phosphate2-epimerase (R0332)
   N-Acetyl-D-glucosamine_6-phosphate ⇌ N-Acetyl-D-mannosamine_6-phosphate  (no Compartment)

586. sucrose-6-phosphatehydrolase (R0339)
   H2O + Raffinose → D-Fructose + Melibiose  (no Compartment)

587. alpha-glucosidase (R0329)
   H2O + Melibiose → D-Galactose + D-Glucose  (no Compartment)

588. capsularpolysaccharidesynthesisenzymeCap8O (R0341)
   H + NADH + Sorbose_1-phosphate → D-Sorbitol_6-phosphate + NAD  (no Compartment)

589. capsularpolysaccharidesynthesisenzymeCap8O (R0342)
   H + NADPH + Sorbose_1-phosphate → D-Sorbitol_6-phosphate + NADP  (no Compartment)

590. sucrose-6-phosphatehydrolase (R0343)
   H2O + Stachyose → D-Fructose + D-Gal alpha 1->6D-Gal alpha 1->6D-Glucose  (no Compartment)

591. sucrose-6-phosphatehydrolase, alpha-glucosidase (R0346)
   H2O + Sucrose → D-Fructose + D-Glucose  (no Compartment)

592. polypeptide deformylase (R0356)
   H2O + N-Formyl-L-methionine → Formate + L-Methionine  (no Compartment)

593. catalase (R0362)
   2 H2O2 → 2 H2O + Oxygen  (no Compartment)

594. catalase (R0374)
   H2O2 + Methanol → Formaldehyde + 2 H2O  (no Compartment)

595. manganese-dependent inorganic pyrophosphatase (R0378)
   H2O + Pyrophosphate → 2 Orthophosphate  (no Compartment)

596. N-acetylmuramoyl-L-alanine amidase / mannosyl-glycoprotein endo-beta-N-acetylglucosaminidase (R0397)
   H2O + N-Acetylmuramoyl-Ala → L-Alanine + N-Acetyl-D-muramoate  (no Compartment)

597. cardiolipinsynthetase homolog (R0402)
   CMP-2-aminoethylphosphonate + N-Hexadecanoylsphingosine → CMP + Ceramide_2-aminoethylphosphonate  (no Compartment)

598. capsularpolysaccharidesynthesisenzymeCap8O (R0410)
   3alpha,7alpha,12alpha,24-Tetrahydroxy-5beta-cholestanoyl-CoA + NAD → 3alpha,7alpha,12alpha-Trihydroxy-5beta-24-oxocholestanoyl-CoA + H + NADH  (no Compartment)

599. acetyl-CoAacetyltransferase homologue (R0432)
   3alpha,7alpha,12alpha-Trihydroxy-5beta-24-oxocholestanoyl-CoA + CoA → Choloyl-CoA + Propanoyl-CoA  (no Compartment)

600. capsularpolysaccharidesynthesisenzymeCap8O (R0411)
   3alpha,7alpha,12alpha,24-Tetrahydroxy-5beta-cholestanoyl-CoA + NADP → 3alpha,7alpha,12alpha-Trihydroxy-5beta-24-oxocholestanoyl-CoA + H + NADPH  (no Compartment)

601. capsularpolysaccharidesynthesisenzymeCap8O (R0412)
   3alpha,7alpha,24-Trihydroxy-5beta-cholestanoyl-CoA + NAD → 3alpha,7alpha-Dihydroxy-5beta-24-oxocholestanoyl-CoA + H + NADH  (no Compartment)

602. acetyl-CoAacetyltransferase homologue (R0433)
   3alpha,7alpha-Dihydroxy-5beta-24-oxocholestanoyl-CoA + CoA → Chenodeoxyglycocholoyl-CoA + Propanoyl-CoA  (no Compartment)

603. capsularpolysaccharidesynthesisenzymeCap8O (R0413)
   3alpha,7alpha,24-Trihydroxy-5beta-cholestanoyl-CoA + NADP → 3alpha,7alpha-Dihydroxy-5beta-24-oxocholestanoyl-CoA + H + NADPH  (no Compartment)

604. glycerolkinase (R0427)
   ATP + Glycerol → ADP + sn-Glycerol_3-phosphate  (no Compartment)

605. acetyl-CoAacetyltransferase homologue (R0434)
   3alpha,7alpha-Dihydroxy-5beta-cholestanoyl-CoA + CoA → Chenodeoxycholoyl-CoA + Propanoyl-CoA  (no Compartment)

606. capsularpolysaccharidesynthesisenzymeCap8O (R0448)
   H + NADH + O-Alkylglycerone_phosphate → 1-Alkyl-sn-glycero-3-phosphate + NAD  (no Compartment)

607. capsularpolysaccharidesynthesisenzymeCap8O (R0449)
   H + NADPH + O-Alkylglycerone_phosphate → 1-Alkyl-sn-glycero-3-phosphate + NADP  (no Compartment)

608. glycerophosphoryldiesterphosphodiesterase (R0457)
   H2O + sn-Glycero-3-phosphoethanolamine → Ethanolamine + sn-Glycerol_3-phosphate  (no Compartment)

609. triacylglycerollipaseprecursor (R0462)
   H2O + Trihexadecanoylglycerol → 1,2-Dihexadecanoyl-sn-glycerol + Hexadecanoate  (no Compartment)

610. O-succinylbenzoicacid--CoAligase (R0598)
   2-Succinylbenzoate + ATP + CoA → 2-Succinylbenzoyl-CoA + AMP + Pyrophosphate  (no Compartment)

611. naphthoatesynthase (R0585)
   2-Succinylbenzoyl-CoA ⇌ 1,4-Dihydroxy-2-naphthoate + CoA  (no Compartment)

612. phosphomethylpyrimidinekinase (R0599)
   4-Amino-2-methyl-5-phosphomethylpyrimidine + ATP → 2-Methyl-4-amino-5-hydroxymethylpyrimidine_diphosphate + ADP  (no Compartment)

613. thiaminephosphate synthase (R0580)
   2-Methyl-4-amino-5-hydroxymethylpyrimidine_diphosphate + 4-Methyl-5-(2-phosphoethyl)-thiazole → Pyrophosphate + Thiamin_monophosphate  (no Compartment)

614. hydroxyethylthiazolekinase (R0600)
   5-(2-Hydroxyethyl)-4-methylthiazole + ATP → 4-Methyl-5-(2-phosphoethyl)-thiazole + ADP  (no Compartment)

615. hypothetical protein,simialrto6-carboxyhexanoate--CoAligase (R0601)
   6-Carboxyhexanoate + ATP + CoA → 6-Carboxyhexanoyl-CoA + AMP + Pyrophosphate  (no Compartment)

616. pantothenate kinase (R0610)
   ATP + N-((R)-Pantothenoyl)-L-cysteine → ADP + (R)-4'-Phosphopantothenoyl-L-cysteine  (no Compartment)

617. probable inorganicpolyphosphate/ATP-NADkinase (R0611)
   ATP + NAD → ADP + NADP  (no Compartment)

618. putative nicotinate-nucleotideadenylyltransferase (R0612)
   ATP + Nicotinamide_D-ribonucleotide ⇌ NAD + Pyrophosphate  (no Compartment)

619. pantothenate kinase (R0614)
   ATP + Pantetheine → ADP + Pantetheine_4'-phosphate  (no Compartment)

620. GTPcyclohydrolaseII/3,4-dihydroxy-2-butanone4-phosphatesynthase (R0630)
   GTP + 3 H2O → 2,5-Diamino-6-hydroxy-4-(5'-phosphoribosylamino)-pyrimidine + Formate + Pyrophosphate  (no Compartment)

621. diaminohydroxyphosphoribosylaminopyrimidinedeaminase (R0569)
   2,5-Diamino-6-hydroxy-4-(5'-phosphoribosylamino)-pyrimidine + H2O → 5-Amino-6-(5'-phosphoribosylamino)uracil + NH3  (no Compartment)

622. 5-amino-6-(5-phosphoribosylamino)uracilreductase (R0593)
   5-Amino-6-(5'-phosphoribosylamino)uracil + H + NADPH → 5-Amino-6-(5'-phosphoribitylamino)uracil + NADP  (no Compartment)

623. pyrimidine phosphatase (R0592)
   5-Amino-6-(5'-phosphoribitylamino)uracil + H2O → 4-(1-D-Ribitylamino)-5-amino-2,6-dihydroxypyrimidine + Orthophosphate  (no Compartment)

624. 5'-nucleotidase (R0637)
   H2O + Nicotinamide_D-ribonucleotide → N-Ribosylnicotinamide + Orthophosphate  (no Compartment)

625. HPrkinase/phosphatase (R0639)
   ATP + Nicotinate_D-ribonucleoside → ADP + Nicotinate_D-ribonucleotide  (no Compartment)

626. GTP cyclohydrolase I subfamily, putative (R0652)
   GTP + H2O → 2-Amino-4-hydroxy-6-(erythro-1,2,3-trihydroxypropyl)dihydropteridine_triphosphate + Formate  (no Compartment)

627. alkalinephosphataseIIIprecursor (R0571)
   2-Amino-4-hydroxy-6-(erythro-1,2,3-trihydroxypropyl)dihydropteridine_triphosphate + 3 H2O → 2-Amino-4-hydroxy-6-(D-erythro-1,2,3-trihydroxypropyl)-7,8-dihydropteridine + 3 Orthophosphate  (no Compartment)

628. 7,8-dihydroneopterinaldolase (R0570)
   2-Amino-4-hydroxy-6-(D-erythro-1,2,3-trihydroxypropyl)-7,8-dihydropteridine → 2-Amino-4-hydroxy-6-hydroxymethyl-7,8-dihydropteridine + Glycolaldehyde  (no Compartment)

629. 2-amino-4-hydroxy-6-hydroxymethyl dihydropteridine pyrophosphokinase (R0597)
   2-Amino-4-hydroxy-6-hydroxymethyl-7,8-dihydropteridine + ATP → 2-Amino-7,8-dihydro-4-hydroxy-6-(diphosphooxymethyl)pteridine + AMP  (no Compartment)

630. 6-pyruvoyltetrahydropterinsynthase (R0572)
   2-Amino-4-hydroxy-6-(erythro-1,2,3-trihydroxypropyl)dihydropteridine_triphosphate + H2O → 6-Pyruvoyltetrahydropterin + Triphosphate  (no Compartment)

631. probable ATP-dependentDNAhelicaseRecQ (R0573)
   2-Amino-4-hydroxy-6-(erythro-1,2,3-trihydroxypropyl)dihydropteridine_triphosphate + H2O → Dihydroneopterin_phosphate + Pyrophosphate  (no Compartment)

632. probable ATP-dependentDNAhelicaseRecQ (R0627)
   Dihydroneopterin_phosphate + H2O → 2-Amino-4-hydroxy-6-(D-erythro-1,2,3-trihydroxypropyl)-7,8-dihydropteridine + Orthophosphate  (no Compartment)

633. GTP cyclohydrolase I subfamily, putative (R0650)
   2-Amino-4-hydroxy-6-(erythro-1,2,3-trihydroxypropyl)dihydropteridine_triphosphate + H2O → 2,5-Diamino-6-(5'-triphosphoryl-3',4'-trihydroxy-2'-oxopentyl)-amino-4-oxopyrimidine  (no Compartment)

634. GTP cyclohydrolase I subfamily, putative (R0653)
   GTP + H2O → Formamidopyrimidine_nucleoside_triphosphate  (no Compartment)

635. GTP cyclohydrolase I subfamily, putative (R0651)
   Formamidopyrimidine_nucleoside_triphosphate + H2O → 2,5-Diaminopyrimidine nucleoside triphosphate + Formate  (no Compartment)

636. GTP cyclohydrolase I subfamily, putative (R0649)
   2,5-Diaminopyrimidine nucleoside triphosphate → 2,5-Diamino-6-(5'-triphosphoryl-3',4'-trihydroxy-2'-oxopentyl)-amino-4-oxopyrimidine  (no Compartment)

637. threonine synthase (R0654)
   H2O + O-Phospho-4-hydroxy-L-threonine → 4-Hydroxy-L-threonine + Orthophosphate  (no Compartment)

638. purinenucleosidephosphorylase (R0658)
   Deoxyinosine + Orthophosphate → 2-Deoxy-D-ribose_1-phosphate + Hypoxanthine  (no Compartment)

639. putative gamma-glutamyltranspeptidaseprecursor (R0663)
   3-Cyano-L-alanine + Glutamate → CO2 + H2O + gamma-Glutamyl-beta-aminopropiononitrile  (no Compartment)

640. putative 3-hydroxyacyl-CoA dehydrogenase / enoyl-CoA hydratase (R0664)
   3-Hydroxypropionyl-CoA ⇌ H2O + Propenoyl-CoA  (no Compartment)

641. S-adenosylmethioninesynthetase (R0667)
   ATP + H2O + Selenomethionine ⇌ Orthophosphate + Pyrophosphate + Se-Adenosylselenomethionine  (no Compartment)

642. RNAmethyltransferase homolog (R0673)
   Methylcobalamin + Phosphonoacetaldehyde → 2-Hydroxypropylphosphonate + Vitamin_B12  (no Compartment)

643. sulfitereductase(NADPH)flavoprotein (R0674)
   3 NADP + Selenite → 3 H + 3 H2O + 3 NADPH + Selenide  (no Compartment)

644. putative cystathionine beta-lyase (R0675)
   H2O + Selenocystathionine → NH3 + Pyruvate + Selenohomocysteine  (no Compartment)

645. hypothetical protein, similar to inosine-adenosine-guanosine-nucleoside hydrolase (R0679)
   Adenosine + H2O → Inosine + NH3  (no Compartment)

646. ADP-ribosepyrophosphatase (R0680)
   ADPribose + H2O → AMP + D-Ribose_5-phosphate  (no Compartment)

647. adenylatekinase (R0687)
   AMP + ATP ⇌ 2 ADP  (no Compartment)

648. cytidylatekinase (R0694)
   ATP + dCMP → ADP + dCDP  (no Compartment)

649. nucleosidediphosphatekinase (R0700)
   ATP + dIDP ⇌ ADP + dITP  (no Compartment)

650. nucleosidediphosphatekinase (R0705)
   ATP + GDP ⇌ ADP + GTP  (no Compartment)

651. GTPpyrophosphokinase (R0707)
   ATP + GTP → AMP + Guanosine 3'-diphosphate 5'-triphosphate  (no Compartment)

652. dTMPkinase (R0710)
   ATP + Thymidine → ADP + dTMP  (no Compartment)

653. nucleosidediphosphatekinase (R0711)
   ATP + UDP ⇌ ADP + UTP  (no Compartment)

654. UTP-glucose-1-phosphateuridyltransferase (R0353)
   D-Glucose_1-phosphate + UTP ⇌ Pyrophosphate + UDPglucose  (no Compartment)

655. putative UDP-glucose4-epimerase(gale-1) (R0349)
   UDPglucose ⇌ UDP-D-galactose  (no Compartment)

656. CTPsynthase (R0715)
   ATP + NH3 + UTP → ADP + CTP + Orthophosphate  (no Compartment)

657. 5-nucleotidase (R0726)
   H2O + dCMP → Deoxycytidine + Orthophosphate  (no Compartment)

658. cytidinedeaminase (R0730)
   Deoxycytidine + H2O → Deoxyuridine + NH3  (no Compartment)

659. purinenucleosidephosphorylase (R0659)
   Deoxyuridine + Orthophosphate → 2-Deoxy-D-ribose_1-phosphate + Uracil  (no Compartment)

660. thymidinekinase (R0697)
   ATP + Deoxyuridine → ADP + dUMP  (no Compartment)

661. putative dCMPdeaminase (R0727)
   H2O + dCMP → NH3 + dUMP  (no Compartment)

662. inositol-monophosphatedehydrogenase (R0746)
   H2O + IMP + NAD → H + NADH + Xanthosine_5'-phosphate  (no Compartment)

663. GMPsynthase (R0717)
   ATP + NH3 + Xanthosine_5'-phosphate → AMP + GMP + Pyrophosphate  (no Compartment)

664. o-succinylbenzoic acid (OSB) synthetase (R0766)
   2,5-Dichloro-cis,cis-muconate → HCl + trans-2-Chloro-4-carboxymethylenebut-2-en-1,4-olide  (no Compartment)

665. o-succinylbenzoic acid (OSB) synthetase (R0767)
   3-Chloro-cis,cis-muconate → 2-Chloro-2,5-dihydro-5-oxofuran-2-acetate  (no Compartment)

666. deoxyribodipyrimidine photolyase, putative (R0770)
   Cyclobutadipyrimidine ⇌ 2 Pyrimidine_5'-deoxynucleotide  (no Compartment)

667. alpha-glucosidase (R0771)
   H2O + Neohancoside D → D-Fructose + D-Glucose  (no Compartment)

668. putative pyrroline-5-carboxylatereductase (R0084)
   H + L-1-Pyrroline-3-hydroxy-5-carboxylate + NADH → NAD + trans-4-Hydroxy-L-proline  (no Compartment)

669. 1-pyrroline-5-carboxylatedehydrogenase (R0158)
   FAD + trans-4-Hydroxy-L-proline → FADH2 + L-1-Pyrroline-3-hydroxy-5-carboxylate  (no Compartment)

670. 1-pyrroline-5-carboxylatedehydrogenase (R0085)
   2 H2O + L-1-Pyrroline-3-hydroxy-5-carboxylate + NADP → H + L-erythro-4-Hydroxyglutamate + NADPH  (no Compartment)

671. 1-pyrroline-5-carboxylatedehydrogenase (R0097)
   L-erythro-4-Hydroxyglutamate + NAD ⇌ H + H2O + L-4-Hydroxyglutamate_semialdehyde + NADH  (no Compartment)

672. putative pyrroline-5-carboxylatereductase (R0086)
   H + L-1-Pyrroline-3-hydroxy-5-carboxylate + NADPH → NADP + trans-4-Hydroxy-L-proline  (no Compartment)

673. deoxycytidine kinase (R0695)
   ATP + Deoxyadenosine → ADP + dAMP  (no Compartment)

674. 5'-nucleotidase (R0723)
   H2O + dAMP ⇌ Deoxyadenosine + Orthophosphate  (no Compartment)

675. deoxyguanosine kinase (R0696)
   ATP + Deoxyguanosine → ADP + dGMP  (no Compartment)

676. 5'-nucleotidase (R0732)
   H2O + dGMP ⇌ Deoxyguanosine + Orthophosphate  (no Compartment)